Heterotrophic pathways associated with carbonatogenesis presumed to occur in Streptomyces species
Assessment of the Potential Role of Streptomyces in Cave Moonmilk Formation. Marta Maciejewska, et al. Front Microbiol. 2017;8:1181. PMC5489568, F1

Heterotrophic pathways associated with carbonatogenesis presumed to occur in Streptomyces species. Microbially mediated carbonate precipitation might be either linked to active transport of calcium ions across cellular membrane through Ca2+/2H+ antiporter system—ChaA, or to nitrogen cycle-related pathways—ureolysis, ammonification, and dissimilatory reduction of nitrate to ammonium/ammonia (DNRA). All those pathways lead to alkalinization of the bacterial environment through the generation of ammonium, shifting the equilibrium toward carbonate/bicarbonate ions, which, upon the presence of calcium, precipitate as calcium carbonate (CaCO3). ChaA, apart from providing calcium ions for potential precipitation, locally increase pH through simultaneous incorporation of protons. The urease activity seems to be linked with cytoplasmic carbonic anhydrases (β-CA), which catalyze dehydration of carbonic acid produced during ureolysis into carbon dioxide that can constitute an additional source of bicarbonate ions for precipitation. The export or import of bicarbonate ions could be potentially mediated via the sulfate transporter family protein in cluster with CA (SulP-type permease). Assimilation of organic nitrogen from amino acids releases extracellular ammonia through deamination, once the metabolic demand for nitrogen is fulfilled. The inorganic nitrogen source (), which is imported in Streptomyces by Nark-type transporters, can participate into biomineralization exclusively through dissimilatory reduction to ammonia mediated by respiratory nitrate reductases (Nar) together with potential nitrite reductases (Nir), which would be functional under dissimilatory conditions. Reduction of nitrite to ammonia in streptomycetes was found to operate through assimilatory pathway catalyzed by NasA and NirBD reductases.
